Ligand: fexagratinib
Type: synthetic organic

Targets:
1. fibroblast growth factor receptor 1 [FGFR1] (inhibitor, inhibition; pIC50 8.3-9.1; human; PMID 26080733)
2. fibroblast growth factor receptor 2 [FGFR2] (inhibitor, inhibition; pIC50 8.3; human)
3. fibroblast growth factor receptor 3 [FGFR3] (inhibitor, inhibition; pIC50 8.3; human)
4. fibroblast growth factor receptor 4 [FGFR4] (inhibitor, inhibition; pIC50 6.8; human)
5. Insulin-like growth factor I receptor [IGF1R] (inhibitor, inhibition; pIC50 6.2; human)
6. kinase insert domain receptor [KDR] (inhibitor, inhibition; pIC50 7.6; human)